Reaction: octanoyl-CoA (MNXM1093479) + NAD(+) (MNXM8) = NADH (MNXM10) + (2E)-octenoyl-CoA (MNXM1106007) + H(+) (MNXM1)
Mass and charge balanced.
Compounds:
- octanoyl-CoA (MNXM1093479; chebi:57386), C29H46N7O17P3S, charge -4, SMILES CCCCCCCC(=O)SCCNC(=O)CCNC(=O)[C@H](O)C(C)(C)COP(=O)([O-])OP(=O)([O-])OC[C@H]1O[C@@H](N2C=NC3=C2N=CN=C3N)[C@H](O)[C@@H]1OP(=O)([O-])[O-]
- NAD(+) (MNXM8; chebi:57540), C21H26N7O14P2, charge -1, SMILES NC(=O)C1=CC=C[N+]([C@@H]2O[C@H](COP(=O)([O-])OP(=O)([O-])OC[C@H]3O[C@@H](N4C=NC5=C4N=CN=C5N)[C@H](O)[C@@H]3O)[C@@H](O)[C@H]2O)=C1
- NADH (MNXM10; chebi:57945), C21H27N7O14P2, charge -2, SMILES NC(=O)C1=CN([C@@H]2O[C@H](COP(=O)([O-])OP(=O)([O-])OC[C@H]3O[C@@H](N4C=NC5=C4N=CN=C5N)[C@H](O)[C@@H]3O)[C@@H](O)[C@H]2O)C=CC1
- (2E)-octenoyl-CoA (MNXM1106007; chebi:62242), C29H44N7O17P3S, charge -4, SMILES CCCCC/C=C/C(=O)SCCNC(=O)CCNC(=O)[C@H](O)C(C)(C)COP(=O)([O-])OP(=O)([O-])OC[C@H]1O[C@@H](N2C=NC3=C2N=CN=C3N)[C@H](O)[C@@H]1OP(=O)([O-])[O-]
- H(+) (MNXM1; mnx:PROTON), H, charge 1, SMILES [H+]

The same reaction in each source database:
- BiGG: H+ + Nicotinamide adenine dinucleotide - reduced + Trans-Oct-2-enoyl-CoA = Nicotinamide adenine dinucleotide + Octanoyl-CoA (n-C8:0CoA)
- Rhea: (2E)-octenoyl-CoA + NADH + H(+) = octanoyl-CoA + NAD(+)
- ModelSEED: NAD + Octanoyl-CoA = NADH + H+ + (2E)-Octenoyl-CoA
- VMH: h + Nicotinamide adenine dinucleotide - reduced + trans-Oct-2-enoyl-CoA => Nicotinamide adenine dinucleotide + Octanoyl-CoA (n-C8:0CoA)

Names: Acyl-CoA dehydrogenase (octanoyl-CoA); acyl-CoA dehydrogenase (octanoyl-CoA); ACOAD3
EC numbers: 1.3.99.3 (Transferred entry: 1.3.8.7, 1.3.8.8 and 1.3.8.9)
Source identifiers: BiGG ACOAD3, Rhea 63232, ModelSEED rxn10011, VMH ACOAD3rev
MetaNetX MNXR152814
